Wnt signaling regulation induced by cell surface HSPG desulfation during dentinogenesis
Roles of Heparan Sulfate Sulfation in Dentinogenesis. Satoru Hayano, et al. J Biol Chem. 2012 Apr 6;287(15):12217-12229. PMC3320973, FIGURE 8

A model of Wnt signaling regulation induced by cell surface HSPG desulfation during dentinogenesis. Desulfation by Sulf reduces the affinity of cell surface HS for Wnt10a as a means of facilitating Wnt10a binding to its receptor and hence potentiating the Wnt canonical signaling pathway, which consequently up-regulates Dspp expression in odontoblasts.

Possible Homo sapiens genes, matched automatically to the figure's text: WNT10A, SULF2, SULF1, DSPP
